Retinol-binding protein 4 (gene RBP4, UniProt P18902, BMDBP01968)

Organism: Bos taurus
Type: enzyme
General function: Involved in retinal binding
Specific function: Retinol-binding protein that mediates retinol transport in blood plasma. Delivers retinol from the liver stores to the peripheral tissues. Transfers the bound all-trans retinol to STRA6, that then facilitates retinol transport across the cell membrane.

Associated metabolites
Vitamin A; Retinal